IL-2 mediated JAK-STAT signaling pathway in COVID-19 associated male infertility.This figure shows IL-4 JAK-STAT Pathway and their effect on male infertility, during the event of infection by SARS-CoV-2
The role of Interleukin-4 in COVID-19 associated male infertility – A hypothesis. Kaviyarasi Renu, et al. J Reprod Immunol. 2020 Nov;142:103213-103213. PMC7526609, F2

IL-2 mediated JAK-STAT signaling pathway in COVID-19 associated male infertility.This figure shows IL-4 JAK-STAT Pathway and their effect on male infertility, during the event of infection by SARS-CoV-2. The entry of SARS-CoV2 will lead to the supposed activation of B-cells and these wills up-regulate the Th2 cells. The Th2 cell alters the level of IL-4. The IL-4 alteration leads to STAT6 or STAT 3 being stimulated and dimer formation is seen. These dimers translocate to the nucleus and undergo transcription. Genes like CD36, 15 LO, and MAOA are seen to get expressed. IL-4 alteration causes the deregulation of proinflammatory cytokines. In the case of the upregulation of proinflammatory cytokines, it will result in male inflammation. Here, it is hypothesized that infection by SARS-CoV-2 will cause a down-regulation of IL-4, which is anti-inflammatory. This will cause a down-regulation of STAT6 or STAT3 (indicated by red dotted arrow). This will up-regulate the levels of pro-inflammatory cytokines and cause male infertility. Overall, the deregulation of the IL-4 level alters the pathway involved in the STAT and causes male infertility upon COVID-19 infection. (For interpretation of the references to colour in this figure legend, the reader is referred to the web version of this article.)

Possible Homo sapiens genes, matched automatically to the figure's text: JAK1, STAT3, STAT6, CD36, MAOA
Possible Mus musculus genes, matched automatically to the figure's text: Jak1, Stat3, Stat6, Cd36, Maoa
